H3K9 methyltransferases
Signalling relations curated in SPIKE. Organism: Homo sapiens.
Enzymes that methylates hustone H3 at lysine 9

- Family with members: SUV39H1, SUV39H2, SETDB1